Pathway figure: The metabolic pathways for isoprene and isopentenol production
Paper: Metabolic engineering for the production of isoprene and isopentenol by Escherichia coli. Meijie Li, et al. Appl Microbiol Biotechnol. 2018;102(18):7725-7738. PMC6132537, F3
Text mining of the figure suggests these Homo sapiens genes: PAFAH1B1, MVD, PMVK, CCL28

Caption: The metabolic pathways for isoprene and isopentenol production. The precursors of the pathway are produced through the glycolysis pathway. Enzymes circled by dashed lines indicate the rate-limiting points. NADPH and ATP consumption are indicated. The orange and blue lines indicate the novel pathways, respectively. Ac-CoA, acetyl-CoA; AcAc-CoA, acetoacetyl-CoA; HMG-CoA, 3-hydroxy-3-methylglutaryl-CoA; MVA, mevalonate; MVAP, mevalonate-5-phosphate; MVAPP, mevalonate-5-pyrophosphate; IP, isopentenyl phosphate; G3P, glyceraldehyde-3-phosphate; DXP, 1-deoxy-d-xylulose-5-phosphate; MEP, methylerythritol phosphate; CDP-ME, 4-diphosphocytidyl-2C-methyl-d-erythritol; CDP-MEP, 4-diphosphocytidyl-2C-methyl-d-erythritol-2-phosphate; MEC, 2C-methyl-d-erythritol-2,4-cyclo-diphosphate; HMBPP, 4-hydroxy-3-methyl-2-(E)-butenyl-4-diphosphate; IPP, isopentenyl diphosphate; DMAPP, dimethylallyl diphosphate; ACCT, acetoacetyl-CoA thiolase; HMGS, HMG-CoA synthase; HMGR, HMG-CoA reductase; MK, mevalonate kinase; PMK, MVAP kinase; MDD, MVAPP decarboxylase; MPD, MVAP decarboxylase; IPK, IP kinase; DXS, DXP synthase; DXR/IspC, DXP reductoisomerase; IspD, CDP-ME cytidylyltransferase; IspE, CDP-ME kinase; IspF, MEC synthase; IspG, HMBPP synthase; IspH, HMBPP reductase; IDI, isopentenyl-diphosphate isomerase; IspS, isoprene synthase; MDD, MVAPP decarboxylase; OleT, fatty acid decarboxylase; NudB/NudF, ADP-ribose pyrophosphatase
